Peptide GPCRs
Rattus norvegicus pathway, WikiPathways WP131
This pathway was inferred from Homo sapiens pathway WP24(r20727)] with a 81% conversion rate.
Classified as: G protein mediated signaling pathway

Steps of the pathway (the order is not curated; it follows the arrows of the diagram):
1. Oxytocin binds (Avpr1a, Avpr1b, Avpr2, Oxtr)
2. Fshr -> Gs Pathway
3. Avpr1a -> Gq/G11 Pathway
4. Avpr1b -> Gq/G11 Pathway
5. Tshr -> Gs Pathway
6. Agtr1a -> Gq/G11 Pathway
7. Avpr2 -> Gs Pathway
8. Mc2r -> Gs Pathway
9. Nmbr -> Gq/G11 Pathway
10. MC1R -> Gs Pathway
11. Grpr -> Gq/G11 Pathway
12. Gnrhr -> Gq/G11 Pathway
13. Trhr -> Gq/G11 Pathway
14. Ednra -> Gq/G11 Pathway
15. Ednrb -> Gq/G11 Pathway
16. GALR1 -> Gi/Go Pathway
17. Cckar -> Gq/G11 Pathway
18. Bdkrb2 -> Gq/G11 Pathway
19. Cckbr -> Gq/G11 Pathway
20. NPY1R -> Gi/Go Pathway
21. Oprd1 -> Gi/Go Pathway
22. Oprk1 -> Gi/Go Pathway
23. Tacr1 -> Gq/G11 Pathway
24. Ntsr1 -> Gq/G11 Pathway
25. Oprm1 -> Gi/Go Pathway
26. TACR2 -> Gq/G11 Pathway
27. Tacr3 -> Gq/G11 Pathway

Also drawn, without a connecting line: (Ccr1, CCR2, Ccr3, Ccr4, Ccr5, Ccr6, Ccr7, Ccr8, CCR-9, Ccr10, CXCR6, Cxcr3, Cxcr4, Cxcr5, FY, Cx3cr1); (Sstr1, Sstr2, Sstr3, Sstr4, Sstr5); (Fpr1, Fpr2, Fpr3, C3ar1, Il8ra (Cxcr1), Il8rb (Cxcr2), C5R1)

Gene products (69): Agtr1a, Atp8a1, Agtr2, Bdkrb2, Bdkrb1, Nmbr, Grpr, Brs3, Ccr1, Ccr2, Ccr3, Ccr4, Ccr5, Ccr6, Ccr7, Ccr8, Ccr10, Cxcr6, Cxcr3, Cxcr4, Cxcr5, Cx3cr1, Fshr, Lhcgr, Tshr, Galr1, Galr2, Galr3, Ednra, Ednrb, Cckar, Cckbr, Fpr1, Fpr2, Fpr3, C3ar1, Cxcr1, Cxcr2, Mc1r, Mc3r, Mc4r, Mc5r, Npy1r, Npy2r, Npy5r, Ntsr1, Ntsr2, Oprd1, Oprk1, Oprm1, Oprl1, Gnrhr, Trhr, Ghsr, Tacr1, Tacr2, Tacr3, Tac4, Sstr1, Sstr2, Sstr3, Sstr4, Sstr5, Avpr1a, Avpr1b, Avpr2, Oxtr, Mc2r, Npy4r

Small molecules: Oxytocin

Diagram labels: Vasopressin and Oxytocin Receptors; Glycoprotein Hormone Receptors; Chemokine Receptors; Angiotensin Receptors; Melanocortin Receptors; Bombesin Receptors; Somatostatin Receptors; Chemotactic Receptors; Releasing Hormone Receptors; Endothelin Receptors; Galanin Receptors; Cholecystokinin/ Gastrin Receptors; Bradykinin Receptors; Neuropeptide Y Receptors; Opioid Receptors; Tachykinin Receptors; Neurotensin Receptors
Notes on components:
- NTSR2: CAA71233 - human AA#
- NPY6R: human Acc# BAA13103